RHEA:70007: anthranilate + ATP + H(+) = 2-aminobenzoyl-AMP + diphosphate

Participants:
- anthranilate: CHEBI:16567; formula C7H6NO2, charge -1; SMILES Nc1ccccc1C(=O)[O-]
- ATP [ATP(4−)]: CHEBI:30616; formula C10H12N5O13P3, charge -4; SMILES Nc1ncnc2c1ncn2[C@@H]1O[C@H](COP(=O)([O-])OP(=O)([O-])OP(=O)([O-])[O-])[C@@H](O)[C@H]1O
- H(+) [hydron]: CHEBI:15378; formula H, charge 1; SMILES [H+]
- 2-aminobenzoyl-AMP [2-aminobenzoyl-AMP(1−)]: CHEBI:188464; formula C17H18N6O8P, charge -1; SMILES Nc1ccccc1C(=O)OP(=O)([O-])OC[C@H]1O[C@@H](n2cnc3c(N)ncnc32)[C@H](O)[C@@H]1O
- diphosphate [diphosphate(3−)]: CHEBI:33019; formula HO7P2, charge -3; SMILES O=P([O-])([O-])OP(=O)([O-])O
Reaction SMILES (left to right): NC1=C(C(=O)[O-])C=CC=C1.NC1=NC=NC2=C1N=CN2[C@@H]1O[C@H](COP(=O)([O-])OP(=O)([O-])OP(=O)([O-])[O-])[C@@H](O)[C@H]1O.[H+]>>NC1=CC=CC=C1C(=O)OP(=O)([O-])OC[C@H]1O[C@@H](N2C=NC3=C2N=CN=C3N)[C@H](O)[C@@H]1O.O=P([O-])([O-])OP(=O)([O-])O
Status: approved, chemically balanced.
Comment: RHEA:70007 part of RHEA:10828
Specific form of: a carboxylate + ATP + H(+) = an acyl-AMP + diphosphate (RHEA:56896)

Literature: PMID:12897012, PMID:34260306
